# Nbl1
Organism: Mus musculus
Protein name: Neuroblastoma suppressor of tumorigenicity 1

Receptors in cell-cell communication lists:
- Bmp15 (Bone morphogenetic protein 15): listed by OmniPath ligrecextra; inhibition
- Bmp2 (Bone morphogenetic protein 2): listed by OmniPath ligrecextra; inhibition
- Bmp4 (Bone morphogenetic protein 4): listed by OmniPath ligrecextra; inhibition
- Bmp5 (Bone morphogenetic protein 5): listed by OmniPath ligrecextra; inhibition
- Bmp6 (Bone morphogenetic protein 6): listed by OmniPath ligrecextra; inhibition
- Bmp7 (Bone morphogenetic protein 7): listed by OmniPath ligrecextra; inhibition
- Bmp8a (Bone morphogenetic protein 8A): listed by OmniPath ligrecextra; inhibition
- Gdf5 (Growth/differentiation factor 5): listed by OmniPath ligrecextra; inhibition
- Gdf6 (Growth/differentiation factor 6): listed by OmniPath ligrecextra; inhibition
- Gdf7 (Growth/differentiation factor 7): listed by OmniPath ligrecextra; inhibition